Automatic matches of the figure's words to Homo sapiens gene names (unchecked): DVL2, DAAM1, PI3, EFNB1

Caption: Eph/ephrin signaling regulates intestinal cell positioning and proliferation. (A) EphB2-positive stem and progenitor cells are located near the bottom (lower dashed line) of the intestinal crypts, while ephrin-B1/ephrin-B2-positive differentiated epithelial cells are concentrated at the crypt–villus boundary (upper dashed line). In the small intestine, EphB3-expressing Paneth cells are found at the crypt bottom. Constitutive activation of the Wnt pathway in ApcMin mice leads to epithelial evaginations near the crypt–villus junctions and development of adenomatous polyps (yellow). When Eph/ephrin interactions are compromised, tumor cells spread into the villi, and more advanced colorectal cancers, which lack a glandular structure, develop. (B) Intestinal cell sorting and positioning involves PI3K activity downstream from Eph/ephrin signaling. Cell proliferation is promoted by Abl kinase and cyclin D1. The proteins Dvl and Daam link Eph endocytosis and Wnt signaling.
Paper: Eph/ephrin molecules—a hub for signaling and endocytosis. Mara E. Pitulescu, et al. Genes Dev. 2010 Nov 15;24(22):2480-2492. PMC2975924, F3
Pathway figure: Eph/ephrin signaling regulates intestinal cell positioning and proliferation
